Curated chemical-gene interactions, Comparative Toxicogenomics Database
Organism: Homo sapiens

Interactions in context:
- the compound inhibits the reaction [KCNH2 protein results in increased transport of Thallium] (PMID 19583963)

Compound: Trifluperidol (MeSH D014272)
